cebp1 (ZFIN:ZDB-GENE-010611-1)
Organism: Danio rerio
Type: Gene Ontology causal activity model

Annotated activities:
- cebp1 has DNA-binding transcription factor activity, RNA polymerase II-specific [PMID 27268086]
- cebp1 acts causally upstream of or within myeloid cell differentiation [PMID 19275935]
- cebp1 acts causally upstream of or within regulation of neutrophil differentiation [PMID 27268086]
- cebp1 acts causally upstream of or within positive regulation of gene expression [PMID 19275935]
- cebp1 has protein binding; input myb [PMID 27268086]
- cebp1 has sequence-specific DNA binding; input lyz [PMID 19275935]